HIV-1 Vif protein hijacks a cullin-5-RING E3 ubiquitin-protein ligase to mediate ubiquitination and degradation of APOBEC3G (Human).
Organism: Homo sapiens, HIV-1 M:B_HXB2R
Type: Gene Ontology causal activity model
Gene products: APOBEC3G, ARIH2, CUL5, RNF7, UBE2F, vif

Activities:
1. NEDD8 conjugating enzyme activity, enabled by UBE2F [PMID 23300442]
   input: CUL5 [PMID 23300442]
   part of: protein neddylation [PMID 23300442]
   directly positively regulates (+) step 2 (RNF7 NEDD8 ligase activity) [PMID 23300442]

2. NEDD8 ligase activity, enabled by RNF7 [PMID 19250909]
   input: CUL5 [PMID 19250909]
   part of: protein neddylation [PMID 19250909]
   provides input for step 3 (ARIH2 ubiquitin protein ligase activity) [PMID 19250909]

3. ubiquitin protein ligase activity, enabled by ARIH2 [PMID 31253590]
   part of: proteasome-mediated ubiquitin-dependent protein catabolic process [PMID 31253590]
   directly positively regulates (+) step 6 (RNF7 ubiquitin protein ligase activity) [PMID 31253590]

4. ubiquitin ligase complex scaffold activity, enabled by CUL5 [PMID 22190037]
   part of: proteasome-mediated ubiquitin-dependent protein catabolic process [PMID 22190037]
   directly positively regulates (+) step 5 (vif ubiquitin-like ligase-substrate adaptor activity) [PMID 22190037]

5. ubiquitin-like ligase-substrate adaptor activity, enabled by vif [PMID 22190037]
   input: APOBEC3G [PMID 22190037]
   occurs in: host cell cytoplasm [PMID 22190037]
   part of: proteasome-mediated ubiquitin-dependent protein catabolic process (part of symbiont-mediated suppression of host innate immune response) [PMID 22190037]
   provides input for step 6 (RNF7 ubiquitin protein ligase activity) [PMID 22190037]

6. ubiquitin protein ligase activity, enabled by RNF7 [PMID 22190037]
   part of: proteasome-mediated ubiquitin-dependent protein catabolic process [PMID 22190037]
   directly negatively regulates (-) step 7 (APOBEC3G cytidine deaminase activity) [PMID 22190037]

7. cytidine deaminase activity, enabled by APOBEC3G [PMID 12808465]
   part of: innate immune response (part of defense response to virus) [PMID 22915799]